Regulated entity: RRAGA
Type: protein
Organism: Homo sapiens
Identifier: Q7L523
Protein name: Ras-related GTP-binding protein A

Curated causal relations that act on it:
- GATOR1 (complex: DEPDC5, NPRL3, NPRL2) down-regulates the activity of RRAGA as a GTPase-activating protein.
  Evidence (PMID 23723238; in vitro): GATOR1 has GTPase-activating protein (GAP) activity for RagA and RagB, and its components are mutated in human cancer.
- RNF152 (E3 ubiquitin-protein ligase RNF152) down-regulates the activity of RRAGA by polyubiquitination.
  Evidence (PMID 25936802; Homo sapiens, HEK-293 cell): Here, we identified the lysosome-anchored E3 ubiquitin ligase RNF152 as an essential negative regulator of the mTORC1 pathway by targeting RagA for K63-linked ubiquitination. RNF152 interacts with and ubiquitinates RagA in an amino-acid-sensitive manner. The mutation of RagA ubiquitination sites abolishes this effect of RNF152 and enhances the RagA-mediated activation of mTORC1. Ubiquitination by RNF152 generates an anchor on RagA to recruit its inhibitor GATOR1, a GAP complex for Rag GTPases.